Ubiquinone and other terpenoid-quinone biosynthesis in Rickettsia helvetica
Subsystem of Lesiczka2024 - Genome-scale metabolic model of Rickettsia helvetica (BioModels MODEL2404170002), a genome-scale metabolic model of Rickettsia helvetica. It holds 5 reactions and 4 genes.
The model assigns no subsystems; reactions are grouped by the KEGG pathway of their KEGG reaction, so a group may be only a fragment of its pathway.

reaction | equation | compartment | EC | gene rule | PMID
HBZOPT: Hydroxybenzoate octaprenyltransferase | 4-Hydroxybenzoate + All-trans-Octaprenyl diphosphate → 3-Octaprenyl-4-hydroxybenzoate + Diphosphate | cytosol | 2.5.1.39 | - | -
OPHBDC: Octaprenyl-hydroxybenzoate decarboxylase | 3-Octaprenyl-4-hydroxybenzoate + H+ → 2-Octaprenylphenol + CO2 | cytosol | 4.1.1.98 | Ir9_Rh_00409 or Ir9_Rh_01480 or (Ir9_Rh_00409 and Ir9_Rh_01480) | -
ICHORS: Isochorismate synthase | Chorismate ⇌ Isochorismate | cytosol | 5.4.4.2 | - | -
TYRTA: Tyrosine transaminase | 2-Oxoglutarate + L-Tyrosine ⇌ 3-(4-Hydroxyphenyl)pyruvate + L-Glutamate | cytosol | 2.6.1.1, 2.6.1.5, 2.6.1.57, 2.6.1.9 | Ir9_Rh_00682 or Ir9_Rh_01219 | -
TYRTAi: Tyrosine transaminase  irreversible | 3-(4-Hydroxyphenyl)pyruvate + L-Glutamate → 2-Oxoglutarate + L-Tyrosine | cytosol | 2.6.1.1, 2.6.1.5, 2.6.1.57, 2.6.1.9 | Ir9_Rh_00682 | -

Genes: Ir9_Rh_00409, Ir9_Rh_01480, Ir9_Rh_00682, Ir9_Rh_01219